Causal activity model. Organism: Schizosaccharomyces pombe.

1. Atg12 activating enzyme activity, enabled by atg7 [GO_REF:0000033]
   occurs in: phagophore assembly site [GO_REF:0000033]
   part of: protein modification by small protein conjugation [GO_REF:0000033]
   directly positively regulates (+) step 29 (atg8 phosphatidylethanolamine binding) [GO_REF:0000033]
   is constitutively upstream of step 2 (atg10 Atg12 conjugating enzyme activity) [GO_REF:0000033]; step 27 (atg3 Atg8-family ligase activity) [GO_REF:0000033]; step 28 (Atg12-Atg5-Atg16 complex Atg8-family ligase activity) [GO_REF:0000033]; step 26 (Atg12-Atg5-Atg16 complex ubiquitin-protein transferase activator activity) [GO_REF:0000033]

2. Atg12 conjugating enzyme activity, enabled by atg10 [GO_REF:0000033]
   occurs in: GO:7770114 [GO_REF:0000044]
   part of: protein modification by small protein conjugation [GO_REF:0000033]
   is constitutively upstream of step 28 (Atg12-Atg5-Atg16 complex Atg8-family ligase activity) [GO_REF:0000033]; step 26 (Atg12-Atg5-Atg16 complex ubiquitin-protein transferase activator activity) [GO_REF:0000033]

3. transmembrane transporter activity, enabled by ctl1 [GO_REF:0000033]
   occurs in: GO:7770114 [GO_REF:0000044]
   part of: macroautophagy [PMID 23950735]
   directly positively regulates (+) step 21 (atg9 phospholipid scramblase activity) [GO_REF:0000033]

4. cAMP-dependent protein kinase activity, enabled by pka1 [PMID 38889144, PMID 8144551]
   occurs in: fungal-type vacuole [PMID 21869531]
   part of: signal transduction [GO_REF:0000117]
   directly negatively regulates (-) step 32 (isp6 endopeptidase activity) [PMID 38889144, PMID 8144551]

5. phosphatidylinositol 3-kinase regulator activity, enabled by atg14 (part of phosphatidylinositol 3-kinase complex, class III, type I) [GO_REF:0000033]
   occurs in: phagophore assembly site [PMID 23950735]
   part of: autophagosome assembly [GO_REF:0000033]
   is constitutively upstream of step 6 (atg6 protein-macromolecule adaptor activity) [GO_REF:0000033]

6. protein-macromolecule adaptor activity, enabled by atg6 (part of phosphatidylinositol 3-kinase complex, class III, type I) [GO_REF:0000033]
   input: 1-phosphatidyl-1D-myo-inositol (located in endosome) [GO_REF:0000033]
   occurs in: phagophore assembly site [PMID 23950735]
   part of: autophagosome assembly [GO_REF:0000033]
   provides input for step 20 (pik3 1-phosphatidylinositol-3-kinase activity) [GO_REF:0000033]

7. RNA endonuclease activity, enabled by ire1 [PMID 23066505]
   occurs in: endoplasmic reticulum membrane [GO_REF:0000024]
   part of: positive regulation of reticulophagy [PMID 32735772]
   indirectly positively regulates (+) step 31 (epr1 autophagy cargo adaptor activity) [PMID 23066505]

8. protein serine/threonine kinase activity, enabled by tor2 (part of TORC1 complex) [GO_REF:0000033, PMID 22645648, PMID 22976295, PMID 24741065, PMID 26776736, PMID 28671615, PMID 33574613]
   part of: negative regulation of macroautophagy [GO_REF:0000033, PMID 17121544]
   directly negatively regulates (-) step 12 (atg13 protein kinase regulator activity) [GO_REF:0000033, PMID 22645648, PMID 22976295, PMID 24741065, PMID 26776736, PMID 28671615, PMID 33574613]

9. protein serine/threonine kinase activator activity, enabled by atg11 (part of Atg1/ULK1 kinase complex) [PMID 32909946]
   part of: autophagosome assembly [GO_REF:0000033]
   is constitutively upstream of step 14 (atg1 protein serine/threonine kinase activity) [PMID 32909946]

10. protein complex scaffold activity, enabled by atg17 (part of Atg1/ULK1 kinase complex) [PMID  23950735 PMID 28976798]
   part of: autophagosome assembly [GO_REF:0000033]
   directly positively regulates (+) step 12 (atg13 protein kinase regulator activity) [PMID 28976798]

11. protein-containing complex stabilizing activity, enabled by atg101 (part of Atg1/ULK1 kinase complex) [PMID  23950735 PMID  28976798]
   part of: autophagosome assembly [GO_REF:0000033, PMID 26030876]
   directly positively regulates (+) step 12 (atg13 protein kinase regulator activity) [GO_REF:0000033]

12. protein kinase regulator activity, enabled by atg13 (part of Atg1/ULK1 kinase complex) [GO_REF:0000033]
   part of: autophagosome assembly [GO_REF:0000024]
   directly positively regulates (+) step 14 (atg1 protein serine/threonine kinase activity) [GO_REF:0000033]

13. protein serine/threonine kinase activity, enabled by atg1 (part of Atg1/ULK1 kinase complex) [GO_REF:0000033, PMID 32909946]
   part of: autophagosome assembly [GO_REF:0000033]
   is constitutively upstream of step 14 (atg1 protein serine/threonine kinase activity) [GO_REF:0000033, PMID 32909946]

14. protein serine/threonine kinase activity, enabled by atg1 (part of Atg1/ULK1 kinase complex) [PMID 32909946]
   part of: autophagosome assembly [GO_REF:0000033]
   directly negatively regulates (-) step 15 (atg4 protein-phosphatidylethanolamide deconjugating activity) [PMID 32909946]
   directly positively regulates (+) step 20 (pik3 1-phosphatidylinositol-3-kinase activity) [PMCID:PMC10392759]; step 16 (atg4 cysteine-type endopeptidase activity) [PMID 32909946]
   is constitutively upstream of step 21 (atg9 phospholipid scramblase activity) [PMID 32909946]

15. protein-phosphatidylethanolamide deconjugating activity, enabled by atg4 [GO_REF:0000033]
   occurs in: phagophore assembly site [GO_REF:0000111]
   part of: autophagosome assembly [GO_REF:0000033]
   directly negatively regulates (-) step 29 (atg8 phosphatidylethanolamine binding) [GO_REF:0000033]

16. cysteine-type endopeptidase activity, enabled by atg4 [GO_REF:0000024, GO_REF:0000033]
   occurs in: phagophore assembly site [GO_REF:0000111]
   part of: autophagosome assembly [GO_REF:0000033]
   is constitutively upstream of step 29 (atg8 phosphatidylethanolamine binding) [GO_REF:0000024, GO_REF:0000033]

17. activity of atg2402
   occurs in: phagophore assembly site [PMID 27737912]
   part of: mitophagy [PMID 27737912]
   small-molecule activator (+): phosphatidylinositol 3-phosphate (located in autophagosome membrane)

18. phosphatidylinositol-3-phosphate binding, enabled by atg20
   occurs in: phagophore assembly site [PMID 27737912]
   part of: mitophagy [PMID 27737912]
   small-molecule activator (+): phosphatidylinositol 3-phosphate (located in autophagosome membrane)

19. activity of atg24
   occurs in: phagophore assembly site [PMID 27737912]
   part of: mitophagy [PMID 27737912]
   small-molecule activator (+): phosphatidylinositol 3-phosphate (located in autophagosome membrane)

20. 1-phosphatidylinositol-3-kinase activity, enabled by pik3 (part of phosphatidylinositol 3-kinase complex, class III, type I) [GO_REF:0000033, PMID 7772832, PMID 8719881]
   output: phosphatidylinositol 3-phosphate (located in endosome) [GO_REF:0000033, PMID 7772832, PMID 8719881]
   part of: macroautophagy [GO_REF:0000033, PMID 15249580, PMID 31941401, PMID 8719881]
   directly positively regulates (+) step 25 (atg1801 phosphatidylinositol-3-phosphate binding) [GO_REF:0000033, PMID 7772832, PMID 8719881]; step 23 (atg1802 phosphatidylinositol-3-phosphate binding) [GO_REF:0000033, PMID 7772832, PMID 8719881]; step 22 (atg1803 phosphatidylinositol-3-phosphate binding) [GO_REF:0000033, PMID 7772832, PMID 8719881]

21. phospholipid scramblase activity, enabled by atg9 [GO_REF:0000024, GO_REF:0000033]
   phosphatidylinositol 3-phosphate (located in GO:7770114) => phosphatidylinositol 3-phosphate (located in autophagosome membrane) [GO_REF:0000024, GO_REF:0000033]
   occurs in: phagophore assembly site [GO_REF:0000033, PMID 23950735, PMID 31941401]
   part of: autophagosome assembly [GO_REF:0000024]

22. phosphatidylinositol-3-phosphate binding, enabled by atg1803 [PMID 23950735]
   occurs in: GO:7770114 [GO_REF:0000033]
   part of: protein localization to phagophore assembly site [GO_REF:0000033]
   directly positively regulates (+) step 24 (atg2 lipid transfer activity) [GO_REF:0000033]

23. phosphatidylinositol-3-phosphate binding, enabled by atg1802 [PMID 23950735]
   occurs in: GO:7770114 [GO_REF:0000033]
   part of: protein localization to phagophore assembly site [GO_REF:0000033]
   directly positively regulates (+) step 24 (atg2 lipid transfer activity) [PMID 23950735]

24. lipid transfer activity, enabled by atg2 [PMID 32213462]
   phosphatidylinositol 3-phosphate (located in endosome) => phosphatidylinositol 3-phosphate (located in GO:7770114) [GO_REF:0000024, PMID 32213462]
   occurs in: phagophore assembly site [GO_REF:0000033, PMID 23950735, PMID 31941401]
   part of: autophagosome assembly [GO_REF:0000033]

25. phosphatidylinositol-3-phosphate binding, enabled by atg1801 [GO_REF:0000033]
   occurs in: phagophore assembly site [PMID 23950735]
   part of: protein localization to phagophore assembly site [GO_REF:0000033]
   directly positively regulates (+) step 28 (Atg12-Atg5-Atg16 complex Atg8-family ligase activity) [GO_REF:0000033]; step 26 (Atg12-Atg5-Atg16 complex ubiquitin-protein transferase activator activity) [GO_REF:0000033]

26. ubiquitin-protein transferase activator activity, enabled by Atg12-Atg5-Atg16 complex [GO_REF:0000033]
   occurs in: GO:7770114 [GO_REF:0000033]
   part of: autophagosome assembly [GO_REF:0000033]
   directly positively regulates (+) step 27 (atg3 Atg8-family ligase activity) [GO_REF:0000033]

27. Atg8-family ligase activity, enabled by atg3 [GO_REF:0000024, GO_REF:0000033]
   input: phosphatidylethanolamine 30:0 [GO_REF:0000024, GO_REF:0000033]
   occurs in: phagophore assembly site [GO_REF:0000033]
   part of: autophagosome assembly [GO_REF:0000033]
   directly positively regulates (+) step 29 (atg8 phosphatidylethanolamine binding) [GO_REF:0000024, GO_REF:0000033]

28. Atg8-family ligase activity, enabled by Atg12-Atg5-Atg16 complex [GO_REF:0000033]
   input: phosphatidylethanolamine 30:0 [GO_REF:0000033]
   occurs in: GO:7770114 [GO_REF:0000033]
   part of: autophagosome assembly [GO_REF:0000033]
   directly positively regulates (+) step 29 (atg8 phosphatidylethanolamine binding) [GO_REF:0000033]

29. phosphatidylethanolamine binding, enabled by atg8 [GO_REF:0000033]
   occurs in: phagophore assembly site [PMID 31941401]
   part of: macroautophagy [GO_REF:0000033, PMID 19778961, PMID 31941401]
   directly positively regulates (+) step 34 (atg38 protein complex scaffold activity) [GO_REF:0000033]
   is constitutively upstream of step 33 (fsc1 activity) [GO_REF:0000033]; step 32 (isp6 endopeptidase activity) [GO_REF:0000033]; step 31 (epr1 autophagy cargo adaptor activity) [GO_REF:0000033]; step 30 (atg43 mitochondrion autophagosome adaptor activity) [GO_REF:0000033]

30. mitochondrion autophagosome adaptor activity, enabled by atg43 [PMID 33138913]
   occurs in: mitochondrial outer membrane [PMID 33138913]
   part of: mitophagy [PMID 33138913]

31. autophagy cargo adaptor activity, enabled by epr1 [PMID 41917004]
   occurs in: phagophore assembly site [PMID 32735772]
   part of: reticulophagy [PMID 32735772]

32. endopeptidase activity, enabled by isp6 [PMID 25803873]
   occurs in: fungal-type vacuole lumen [PMID 31341193]
   output: amino acid (located in lytic vacuole) [PMID 25803873]
   part of: conjugation with cellular fusion [PMID 7954893]

33. activity of fsc1 [PMID 23950735]
   phosphatidylinositol 3-phosphate (located in autophagosome membrane) => phosphatidylinositol 3-phosphate (located in lytic vacuole membrane) [PMID 23950735]
   occurs in: vacuolar membrane [GO_REF:0000044]
   part of: macroautophagy [PMID 23950735]

34. protein complex scaffold activity, enabled by atg38 (part of phosphatidylinositol 3-kinase complex, class III, type I) [PMID 31941401]
   part of: macroautophagy [PMID 31941401]
   is constitutively upstream of step 20 (pik3 1-phosphatidylinositol-3-kinase activity) [PMID 31941401]

35. GTPase activity, enabled by ypt71 [GO_REF:0000024]
   phosphatidylinositol 3-phosphate (located in lytic vacuole) => phosphatidylinositol 3-phosphate (located in lytic vacuole membrane) [GO_REF:0000024]
   occurs in: fungal-type vacuole membrane [GO_REF:0000033, PMID 19453973, PMID 34805795]
   part of: negative regulation of vacuole fusion, non-autophagic [PMID 19453973]

36. GTPase activity, enabled by ypt7 [PMID 9443913]
   phosphatidylinositol 3-phosphate (located in lytic vacuole membrane) => phosphatidylinositol 3-phosphate (located in lytic vacuole) [PMID 9443913]
   occurs in: fungal-type vacuole membrane [GO_REF:0000033, PMID 16357443, PMID 34805795]
   part of: positive regulation of vacuole fusion, non-autophagic [PMID 19453973]

37. glycerophospholipase activity, enabled by atg15 [GO_REF:0000033]
   phosphatidylinositol 3-phosphate (located in lytic vacuole) => diacylglycerol 41:1 (located in lytic vacuole) + fatty acid (located in lytic vacuole) [GO_REF:0000024, GO_REF:0000033]
   occurs in: fungal-type vacuole lumen [GO_REF:0000024]
   part of: macroautophagy [PMID 19778961, PMID 23950735]

Gene products: atg1, atg10, atg101, atg11, atg13, atg14, atg15, atg17, atg1801, atg1802, atg1803, atg2, atg20, atg24, atg2402, atg3, atg38, atg4, atg43, atg6, atg7, atg8, atg9, ctl1, epr1, fsc1, ire1, isp6, pik3, pka1, tor2, ypt7, ypt71

Model: Macroautophagy (GO:0016236) Spom
Replaced all 'occurs in(protein complex)' (relationship not allowed in GO-CAM) by corresponding 'part of(protein complex)'
reviews found some annotation comments